Possible Homo sapiens genes, matched automatically to the figure's text: CORT, MC4R, STAT3, ARC, POMC, MICE

Caption: Schematic drawing summarizing the physiological regulation of the melanocortin pathway and pathological findings in the in Ankrd26−/− mice. a Under physiological conditions leptin activates STAT3 phosphorylation and POMC is cleaved to α-MSH in ARC POMC neurons. α-MSH activates MC4R-expressing CRH-producing neurons in the PVN. As a result, appetite is inhibited and the stress axis is activated. The stress response is terminated by the negative feedback of CORT. b In Ankrd26−/− mice higher leptin levels are accompanied by STAT3 phosphorylation and increase in hypothalamic α-MSH. In spite of reduced MC4R mRNA in the PVN and elevated serum CORT levels, CRH expression is increased. This is associated with hyperphagia and overactivation of the stress pathway in Ankrd26−/− mice. Note, that neurons with MC4 receptors that make CRH in the PVN are ciliated. In Ankrd26 knockout mice, these PVN cells lack AC3 positive primary cilia (see )
Paper: A novel form of ciliopathy underlies hyperphagia and obesity in Ankrd26 knockout mice. Peter Acs, et al. Brain Struct Funct. ;220(3):1511-1528. PMC4601608, F4
Pathway figure: Schematic drawing summarizing the physiological regulation of the melanocortin pathway and pathological findings in the in Ankrd26−/− mice
